Elevated mitochondrial ROS and dysfunction
Key event 2363, AOP-Wiki

Level of organisation: Cellular
Cell type: eukaryotic cell
Organ: organ
Component: object mitochondrion (GO:0005739), action functional change
Upstream events: Redox cycling of a chemical by mitochondria; MIE-B: Photoactivation / photoproduct formation leading to ROS generation; Increase, Oxidative Stress
Downstream events: Proteostasis, impaired; Apoptosis
Taxa (evidence): human (high), rat (high), mice (high)
Life stages: All life stages (high)
Sex: Male (high), Female (high)

Part of:
- Redox cycling of a chemical by mitochondria leads to degeneration of nigrostriatal dopaminergic neurons (AOP 593, as key event)
- organic UV filter and its Photoproducts reproductive toxicity pathways (AOP 616, as key event)

How it works:
Within the inner mitochondrial membrane, the electron transport chain (ETC) functions to couple the transfer of electrons from NADH and FADH₂ to molecular oxygen with the translocation of protons, ultimately driving ATP synthesis. During this process, partial reduction of oxygen can lead to the generation of ROS, primarily superoxide (O₂•⁻), which can subsequently be converted to other reactive species such as hydrogen peroxide (H₂O₂) and hydroxyl radicals (•OH) (Brand et al. 2010; Brand et al. 2016). Complex I (NADH:ubiquinone oxidoreductase) (Cocheme et al. 2008; Sharma et al. 2009) and complex III (ubiquinol:cytochrome c oxidoreductase) (Castello et al. 2007) are recognized as major sites of ROS production under both physiological and pathophysiological conditions.
Fig. 1. Reactive oxygen species. Two molecules of superoxide can react to generate hydrogen peroxide (H2O2) in a reaction known as dismutation, which is accelerated by the enzyme superoxide dismutase (SOD). In the presence of iron, superoxide and H2O2 react to generate hydroxyl radicals. In addition to superoxide, H2O2 and hydroxyl radicals, other reactive oxygen species (ROS) occur in biological systems., which can be generated from singlet oxygen by antibody molecules. The colour coding indicates the reactivity of individual molecules (yellow, limited reactivity; orange, moderate reactivity; red, high reactivity and non-specificity) (Adapted by permission from Macmillan Publishers Ltd, Lambeth, 2004, copyright (2004)).
Complex I and ROS Formation. Complex I is the largest and most intricate component of the ETC, responsible for the transfer of electrons from NADH to ubiquinone (CoQ) (Sharma et al. 2009). This multistep process involves the passage of electrons through a flavin mononucleotide (FMN) and a series of iron–sulfur (Fe–S) clusters before reaching the CoQ-binding site. ROS formation at complex I primarily occurs through two distinct mechanisms: the "forward" and "reverse" electron transport (RET) modes. In the forward mode, electrons flow from NADH through the FMN and Fe–S centers to ubiquinone, which is reduced to ubiquinol. During this process, a small percentage of electrons may leak prematurely to molecular oxygen, generating superoxide, primarily at the FMN site (Cadenas et al. 1977; Turrens et al. 1980; Turrens et al. 1985). This leakage is relatively limited under normal physiological conditions but can increase when the NADH/NAD⁺ ratio is high or when electron flow downstream is inhibited (Wong et al. 2017; Quinlan et al. 2014; Lambert et al. 2004). The RET mechanism is a potent source of ROS, especially under conditions of high proton motive force and elevated levels of reduced CoQ (Miwa et al. 2003). In this scenario, electrons can flow in reverse from ubiquinol back to complex I’s FMN site, leading to substantial ROS generation. This is particularly evident during conditions such as ischemia-reperfusion, when succinate accumulation during ischemia leads to its rapid oxidation and massive ROS production upon reperfusion.
Complex III and ROS Formation. Complex III transfers electrons from ubiquinol to cytochrome c via the Q-cycle, a mechanism involving two distinct ubiquinone-binding sites: the Qo site (outer) and the Qi site (inner). ROS production by complex III is primarily associated with the Qo site, where a semiquinone intermediate can reduce oxygen to superoxide (Dröse et al. 2011; Dröse et al. 2008; Dröse 2009; Votyakova et al. 2001). This occurs on the outer surface of the inner mitochondrial membrane, allowing superoxide to access both the mitochondrial matrix and the intermembrane space.
Under normal conditions, the ROS produced by complex III are relatively low and are efficiently detoxified by mitochondrial antioxidant systems such as superoxide dismutases (SODs) and glutathione peroxidases. However, when electron flow through complex III is perturbed — for instance, by inhibition of the Qo site (e.g., by antimycin A) — the lifetime of the semiquinone intermediate is prolonged, significantly enhancing ROS production.(Quinlan et al. 2011; Sarewicz et al. 2010; Erecinska et al. 1976; Dröse et al. 2008; Zhang et al. 1998; Quinlan et al. 2012).
Physiological vs. Pathophysiological ROS Production. Under physiological conditions, mitochondrial ROS serve as important signaling molecules that modulate processes including hypoxic response, cellular proliferation, and apoptosis (Ullrich et al. 2014; Handy et al. 2012). Low-level ROS production is tightly regulated and balanced by antioxidant defenses, ensuring redox homeostasis. In contrast, pathophysiological conditions such as ischemia-reperfusion injury, neurodegenerative diseases, and metabolic disorders are characterized by dysregulation of ETC components and antioxidant systems (Lin et al. 2000). This leads to excessive and sustained ROS production, causing oxidative damage to mitochondrial DNA, lipids, and proteins, further impairing mitochondrial function and contributing to disease progression (Kowaltoski et al. 2009).
Oxidative Modifications of Mitochondrial Proteins. Mitochondrial proteins, particularly those involved in oxidative phosphorylation (OXPHOS), are highly susceptible to ROS-induced oxPTMs due to their proximity to ROS-generating sites within the electron transport chain (ETC). Cysteine thiol groups are especially reactive and can undergo a range of oxidative modifications, including sulfenylation (–SOH), disulfide bond formation, S-glutathionylation, sulfinylation (–SO₂H), and irreversible sulfonylation (–SO₃H). Additionally, methionine residues may be oxidized to methionine sulfoxide, and tyrosine residues can form dityrosine cross-links or undergo nitration in the presence of peroxynitrite (ONOO⁻). These oxPTMs alter protein conformation, catalytic activity, and protein–protein interactions. For example, oxidation of critical thiols in ATP synthase or adenine nucleotide translocase (ANT) impairs ATP production and disrupts nucleotide exchange across the inner mitochondrial membrane. Similarly, oxidative inactivation of mitochondrial aconitase, a key tricarboxylic acid (TCA) cycle enzyme containing an iron–sulfur cluster, leads to metabolic dysfunction. Proteins of the mitochondrial quality control system, including chaperones and proteases, can also be oxidatively modified, further exacerbating proteotoxic stress and contributing to mitochondrial dysfunction Chung et al. 2013; Mu et al. 2024; Mailloux et al. 2013; Chinta et al. 2011; Brown et al. 2004; Clementi et al. 1998; Nakagawa et al. 2007; Gardner et al. 2002; Tortora et al. 2007; Castro et al. 1994; Aulak et al. 2004; Tretter et al. 1999; Tretter et al. 2000; Yang et al. 2008).
Oxidative Damage to Mitochondrial DNA. Mitochondrial DNA, located in close proximity to the inner mitochondrial membrane where the ETC resides, is highly vulnerable to ROS-induced damage due to its lack of protective histones and limited DNA repair capacity. Oxidative lesions in mtDNA include strand breaks, base modifications such as 8-oxo-2'-deoxyguanosine (8-oxo-dG), and abasic sites. Among these, 8-oxo-dG is a prominent biomarker of oxidative DNA damage and can result in G→T transversions during replication. ROS-induced damage to mtDNA leads to impaired transcription and translation of mitochondrial-encoded subunits of respiratory complexes, which further compromises OXPHOS efficiency and creates a vicious cycle of increasing ROS production. mtDNA mutations and deletions accumulate over time, contributing to aging and degenerative disease phenotypes. Additionally, oxidized mtDNA can be released into the cytosol, where it acts as a damage-associated molecular pattern (DAMP), triggering inflammatory responses via activation of the cGAS–STING pathway or inflammasomes (Cooke et al. 2003; Evans et al. 2004; Floyd et al. 1986; Chen et al. 2010; Sanders et al. 2017; Bender et al. 2006; Sharma et al. 2019; Druzhyna et al. 2008; Hahm et al. 2022; Shokolenko et al. 2014).
Lipid Peroxidation in Mitochondrial Membranes. The mitochondrial inner membrane is rich in polyunsaturated fatty acids, particularly cardiolipin, which is essential for the structural organization and function of respiratory supercomplexes. ROS, especially hydroxyl radicals, initiate lipid peroxidation through the abstraction of hydrogen atoms from lipid acyl chains, generating lipid peroxyl radicals and hydroperoxides. These reactive lipid species propagate oxidative damage across the membrane and compromise its integrity and fluidity. Peroxidation of cardiolipin disrupts the optimal assembly of ETC complexes and impairs cytochrome c anchoring. Oxidized cardiolipin also promotes the release of cytochrome c into the cytosol, a key step in the initiation of intrinsic apoptosis. Moreover, lipid peroxidation products such as 4-hydroxynonenal (4-HNE) and malondialdehyde (MDA) form covalent adducts with mitochondrial proteins, further impairing enzymatic function and contributing to oxidative stress signaling and cell death pathways (Schlame et al. 1993; Chu et al. 2013; Skulachev et al. 2010; Bayir et al. 2006; Milazzo et al. 2017; Xiao et al. 2017; Chen et al. 1994; Mohammadi-Bardbori et al. 2008; Satoh et al. 1997; Chen et al. 2024; Bernardi et al. 2023; Riojas-Hernandez et al. 2015).
Consequences for Mitochondrial Function. Collectively, oxidative modifications of mitochondrial proteins, DNA, and lipids disrupt mitochondrial bioenergetics, including impaired electron transport, ATP depletion, altered redox balance, and dysregulated calcium handling. Mitochondrial membrane potential (Δψm) collapses under severe oxidative stress, leading to the opening of the mitochondrial permeability transition pore (mPTP), mitochondrial swelling, and eventual release of pro-apoptotic factors. These events mark the progression from mitochondrial dysfunction to cell death via apoptosis or necrosis. Furthermore, persistent oxidative damage impairs mitophagy, the selective removal of damaged mitochondria, allowing dysfunctional organelles to accumulate and propagate ROS signaling. In chronic disease states, this contributes to a feed-forward loop of mitochondrial damage, inflammation, and tissue degeneration (Frank et al. 2012).

How it is measured or detected:
Amplex Red Ultra assay. The Amplex® Red Ultra assay has emerged as a sensitive and specific technique for the quantitative measurement of hydrogen peroxide (H₂O₂), a primary and relatively stable ROS generated by mitochondria (Grivennikova et al. 2018). The assay is based on the horseradish peroxidase (HRP)-catalyzed reaction between H₂O₂ and the Amplex Red Ultra reagent (10-acetyl-3,7-dihydroxyphenoxazine), producing the highly fluorescent compound resorufin. The fluorescence intensity of resorufin is directly proportional to the amount of H₂O₂ present, allowing real-time monitoring of mitochondrial ROS production. In a mitochondrial context, ROS primarily originate as superoxide anions (O₂•⁻), predominantly produced at complexes I and III of the electron transport chain. These anions are rapidly dismutated to H₂O₂ by mitochondrial superoxide dismutase (SOD2) in the matrix and SOD1 in the intermembrane space. The resultant H₂O₂ diffuses through membranes and accumulates in the surrounding medium, where it can be quantitatively detected using the Amplex Red Ultra assay (Munro et al. 2019; Quinlan et al. 2013). To perform the assay, isolated mitochondria or permeabilized cells are incubated in a reaction buffer containing Amplex Red Ultra, HRP, and appropriate mitochondrial substrates and inhibitors. The choice of substrate (e.g., glutamate/malate for complex I or succinate for complex II) and respiratory conditions (e.g., state 2, 3, or uncoupled respiration) allows the assessment of ROS production under defined bioenergetic states. Inhibitors such as rotenone (complex I), antimycin A (complex III), or myxothiazol can be used to modulate electron flow and enhance ROS formation at specific complexes, enabling mechanistic dissection of ROS sources (Murphy et al. 2022). Importantly, care must be taken to avoid artifacts from exogenous ROS or enzyme autoxidation, and all reactions should be controlled for background fluorescence (Starkov et al. 2010; Tretter et al. 2014). The improved formulation of Amplex Red Ultra offers enhanced resistance to autoxidation and greater photostability compared to conventional Amplex Red, making it particularly suitable for high-sensitivity assays and extended kinetic measurements. The assay is typically performed using a microplate reader set to excitation and emission wavelengths of ~530 nm and ~590 nm, respectively. The high sensitivity of the Amplex Red Ultra assay allows detection of H₂O₂ in the picomolar to low nanomolar range, making it well-suited for studies requiring precise quantification of mitochondrial ROS output.
MitoSOX. MitoSOX™ dyes are a family of fluorogenic probes specifically designed for the selective detection of mitochondrial superoxide in live cells. The most commonly used derivative, MitoSOX™ Red, is a mitochondrial-targeted derivative of hydroethidine (HE), conjugated to a triphenylphosphonium (TPP⁺) moiety that drives its accumulation into the mitochondrial matrix due to the negative membrane potential (Δψm) (Zielonka et al. 2010; Mukhopadhyay et al. 2007). Upon entry into the mitochondria, MitoSOX Red is oxidized specifically by superoxide to form a highly fluorescent ethidium-like product that binds to mitochondrial DNA, emitting red fluorescence upon excitation. The reaction between superoxide and MitoSOX is rapid and relatively selective, although some degree of nonspecific oxidation can occur, particularly in the presence of other oxidants such as hydrogen peroxide, peroxynitrite, or hydroxyl radicals (Roelofs et al. 2015). Therefore, appropriate experimental controls are essential to validate superoxide specificity, including the use of superoxide dismutase mimetics or mitochondrial uncouplers that reduce Δψm and consequently MitoSOX uptake. In practical applications, live cells or isolated mitochondria are incubated with MitoSOX Red under controlled conditions, typically at concentrations of 2–5 μM for 10–30 minutes at 37°C. The cells are then washed to remove excess dye, and fluorescence is detected using fluorescence microscopy, flow cytometry, or plate-based fluorometry. The fluorescence excitation and emission maxima for the oxidized product are approximately 510 nm and 580 nm, respectively (Kauffman et al. 2010). Quantitative analysis requires normalization to mitochondrial content or membrane potential, often using additional stains such as MitoTracker Green or TMRE. MitoSOX Red is particularly valuable in experiments aiming to identify the specific sites or triggers of mitochondrial superoxide production. For instance, mitochondrial ROS generation can be stimulated by respiratory chain inhibitors such as rotenone (complex I) or antimycin A (complex III), redox cyclers which enhance electron leakage and superoxide formation. Similarly, metabolic substrates can modulate ROS production by altering electron flow and redox status within the ETC. In these contexts, MitoSOX allows for real-time detection of dynamic changes in ROS generation in response to pharmacological or genetic perturbations.
Electron Paramagnetic Resonance (EPR). Electron paramagnetic resonance (EPR) spectroscopy, also known as electron spin resonance (ESR), is a powerful and direct analytical technique for the detection of unpaired electrons in paramagnetic species, including free radicals such as reactive oxygen species (ROS). In the context of mitochondrial research, EPR provides a highly specific and quantitative method for detecting and characterizing ROS generated within the mitochondrial respiratory chain, especially under conditions of oxidative stress or during the evaluation of mitochondrial-targeted therapies (Chen et al. 2014). Unlike fluorescence-based probes, which infer ROS presence through secondary reactions, EPR directly detects the presence of short-lived radical species or their stabilized spin-adducts. Native ROS such as superoxide (O₂•⁻), hydroxyl radicals (•OH), and nitric oxide (NO•) are typically too reactive and short-lived to be measured directly by EPR. Therefore, EPR detection of mitochondrial ROS relies primarily on the use of spin-trapping agents (Griendling et al. 2016). These compounds react with transient radicals to form more stable radical adducts that can be detected by EPR. Among the most widely used spin traps for mitochondrial studies is 5,5-dimethyl-1-pyrroline N-oxide (DMPO), which forms stable adducts with O₂•⁻ and •OH. Alternatively, cyclic nitrones such as DEPMPO and EMPO offer enhanced specificity and longer half-lives of the spin-adducts, improving sensitivity in complex biological systems (Hardy et al. 2007; Hardy et al. 2014).
To measure mitochondrial ROS formation using EPR, isolated mitochondria or permeabilized cells are incubated with suitable substrates and respiratory chain inhibitors in the presence of the spin trap. For example, in the presence of succinate and antimycin A, mitochondria generate high levels of ROS at complex III, leading to enhanced spin-adduct formation detectable by EPR. Similarly, reverse electron transport from succinate oxidation can be induced to stimulate superoxide production at complex I, allowing site-specific investigation of ROS sources. EPR spectra provide detailed information on the chemical environment of the radical species, including hyperfine splitting constants and g-values, which help identify the specific type of ROS involved. Quantification is achieved by integrating the signal intensity of the spin-adduct, which is proportional to the radical concentration. To improve signal specificity and reduce background noise, mitochondria-targeted spin traps such as mito-TEMPO or mito-CP (cyclic nitroxides conjugated to lipophilic cations like triphenylphosphonium) can be employed. These agents accumulate within mitochondria due to the membrane potential and provide localized detection of ROS, particularly superoxide. One of the key advantages of EPR is its ability to distinguish between different radical species, a capability that is not matched by conventional fluorescence or chemiluminescence assays. Furthermore, EPR enables real-time kinetic monitoring of radical generation and decay under tightly controlled experimental conditions. However, the technique also presents challenges: it requires specialized instrumentation, careful sample preparation under anaerobic or low-temperature conditions to preserve radical species, and relatively high concentrations of spin traps, which may perturb native redox equilibria.
Coelenterazine chemiluminescence is a sensitive and non-invasive analytical method for detecting elevated mitochondrial reactive oxygen species (ROS), particularly superoxide (O₂•⁻) and hydrogen peroxide (H₂O₂), in intact cells and isolated mitochondria (Lucas et al. 1992; Teranishi et al. 1997). Coelenterazine, a luminescent substrate originally derived from marine organisms such as Renilla and Aequorea, undergoes oxidative decarboxylation upon reaction with ROS to form coelenteramide, emitting photons in the blue spectral range (typically 480–500 nm). The intensity of this light emission is directly proportional to the amount of ROS present, enabling real-time quantification of oxidative stress under physiological and pathophysiological conditions. The utility of coelenterazine for mitochondrial ROS detection lies in its cell-permeable and lipophilic nature, which allows it to diffuse across membranes and accumulate in intracellular compartments, including the mitochondrial matrix. Several coelenterazine derivatives have been developed to enhance specificity and mitochondrial targeting, such as coelenterazine-h and mito-coelenterazine, which exhibit improved sensitivity for mitochondrial superoxide and reduced background luminescence. These derivatives preferentially localize to mitochondria due to their increased hydrophobicity or conjugation with lipophilic cationic moieties, facilitating the detection of ROS specifically originating from the mitochondrial electron transport chain. In experimental applications, cells or mitochondria are incubated with coelenterazine under controlled metabolic conditions. Substrates and inhibitors of the electron transport chain can be used to modulate ROS production at specific sites. For instance, the use of succinate in combination with antimycin A enhances ROS generation at complex III, while reverse electron transport induced by succinate oxidation in the presence of rotenone highlights superoxide production at complex I. The luminescence signal is recorded using highly sensitive luminometers or photon-counting devices, providing kinetic data on ROS production in real time. Coelenterazine chemiluminescence is particularly suited for high-throughput screening and longitudinal studies due to its non-destructive nature and compatibility with live-cell imaging platforms (Tarpey et al. 1999; Daiber et al. 2004). Unlike fluorescence-based ROS probes, which often require excitation light that may introduce phototoxicity or interfere with mitochondrial function, chemiluminescence avoids exogenous illumination and thereby minimizes assay artifacts. Furthermore, the rapid and continuous signal output of coelenterazine enables temporal resolution of ROS dynamics in response to metabolic shifts, pharmacological interventions, or environmental stressors.

Taxonomic applicability:
Redox cycling is a universal event occurring in any cells of any species as well as in bacteria and yeast (Cocheme and Murphy, 2008). Mitochondrial dysfunction is a universal event occurring in cells of any species (Farooqui and Farooqui, 2012). Many invertebrate species (e.g. D. melanogaster and C. elegans) are considered as potential models to study mitochondrial functionality. Data on marine invertebrates, such as molluscs and crustaceans and non-Drosophila species, are emerging (Martinez-Cruz et al., 2012). Mitochondrial dysfunction can be measured in animal models used for toxicity testing (Waerzeggers et al., 2010; Winklhofer and Haass, 2010) as well as in humans (Winklhofer and Haass, 2010). brain region-specific mitochondrial membrane potential and susceptibility towards dysfunction of mitochondrial oxidative phosphorylation (OXPHOS) was also observed by Pickrell et al. (2011). Here the striatum was found to be especially sensitive towards disturbance of OXPHOS due to the high striatal mitochondrial OXPHOS and membrane potential, which is prone to collapse when OXPHOS activity is reduced. This instance becomes important when studies on compound effects on isolated mitochondria are not of the correct origin, which would– for studying Parkinsonism– be the brain, and here the nigrostriatal area. In addition to mitochondrial differences between organs and intra-organ regions, species-specific mitochondrial activity was also measured.

References:
Aulak KS, Koeck T, Crabb JW, Stuehr DJ. Dynamics of protein nitration in cells and mitochondria. Am J Physiol Heart Circ Physiol. 2004 Jan;286(1):H30-8. doi: 10.1152/ajpheart.00743.2003. PMID: 14684358.
Bayir H, Fadeel B, Palladino MJ, Witasp E, Kurnikov IV, Tyurina YY, Tyurin VA, Amoscato AA, Jiang J, Kochanek PM, DeKosky ST, Greenberger JS, Shvedova AA, Kagan VE. Apoptotic interactions of cytochrome c: redox flirting with anionic phospholipids within and outside of mitochondria. Biochim Biophys Acta. 2006 May-Jun;1757(5-6):648-59. doi: 10.1016/j.bbabio.2006.03.002. Epub 2006 Mar 31. PMID: 16740248.
Bender A, Krishnan KJ, Morris CM, Taylor GA, Reeve AK, Perry RH, Jaros E, Hersheson JS, Betts J, Klopstock T, Taylor RW, Turnbull DM. High levels of mitochondrial DNA deletions in substantia nigra neurons in aging and Parkinson disease. Nat Genet. 2006 May;38(5):515-7. doi: 10.1038/ng1769. Epub 2006 Apr 9. PMID: 16604074.
Bernardi P, Gerle C, Halestrap AP, Jonas EA, Karch J, Mnatsakanyan N, Pavlov E, Sheu SS, Soukas AA. Identity, structure, and function of the mitochondrial permeability transition pore: controversies, consensus, recent advances, and future directions. Cell Death Differ. 2023 Aug;30(8):1869-1885. doi: 10.1038/s41418-023-01187-0. Epub 2023 Jul 17. PMID: 37460667; PMCID: PMC10406888.
Brand MD. Mitochondrial generation of superoxide and hydrogen peroxide as the source of mitochondrial redox signaling. Free Radic Biol Med. 2016 Nov;100:14-31. doi: 10.1016/j.freeradbiomed.2016.04.001. Epub 2016 Apr 13. PMID: 27085844.
Brand MD. The sites and topology of mitochondrial superoxide production. Exp Gerontol. 2010 Aug;45(7-8):466-72. doi: 10.1016/j.exger.2010.01.003. Epub 2010 Jan 11. PMID: 20064600; PMCID: PMC2879443.
Brown GC, Borutaite V. Inhibition of mitochondrial respiratory complex I by nitric oxide, peroxynitrite and S-nitrosothiols. Biochim Biophys Acta. 2004 Jul 23;1658(1-2):44-9. doi: 10.1016/j.bbabio.2004.03.016. PMID: 15282173.
Cadenas E, Boveris A, Ragan CI, Stoppani AO. Production of superoxide radicals and hydrogen peroxide by NADH-ubiquinone reductase and ubiquinol-cytochrome c reductase from beef-heart mitochondria. Arch Biochem Biophys. 1977 Apr 30;180(2):248-57. doi: 10.1016/0003-9861(77)90035-2. PMID: 195520.
Castello PR, Drechsel DA, Patel M. Mitochondria are a major source of paraquat-induced reactive oxygen species production in the brain. J Biol Chem. 2007 May 11;282(19):14186-93. doi: 10.1074/jbc.M700827200. Epub 2007 Mar 27. PMID: 17389593; PMCID: PMC3088512.
Castro L, Rodriguez M, Radi R. Aconitase is readily inactivated by peroxynitrite, but not by its precursor, nitric oxide. J Biol Chem. 1994 Nov 25;269(47):29409-15. PMID: 7961920.
Chen JJ, Yu BP. Alterations in mitochondrial membrane fluidity by lipid peroxidation products. Free Radic Biol Med. 1994 Nov;17(5):411-8. doi: 10.1016/0891-5849(94)90167-8. PMID: 7835747.
Chen Q, Niu Y, Zhang R, Guo H, Gao Y, Li Y, Liu R. The toxic influence of paraquat on hippocampus of mice: involvement of oxidative stress. Neurotoxicology. 2010 Jun;31(3):310-6. doi: 10.1016/j.neuro.2010.02.006. Epub 2010 Mar 6. PMID: 20211647.
Chen S, Li Q, Shi H, Li F, Duan Y, Guo Q. New insights into the role of mitochondrial dynamics in oxidative stress-induced diseases. Biomed Pharmacother. 2024 Sep;178:117084. doi: 10.1016/j.biopha.2024.117084. Epub 2024 Aug 1. PMID: 39088967.
Chinta SJ, Andersen JK. Nitrosylation and nitration of mitochondrial complex I in Parkinson's disease. Free Radic Res. 2011 Jan;45(1):53-8. doi: 10.3109/10715762.2010.509398. Epub 2010 Sep 6. PMID: 20815786.
Chu CT, Ji J, Dagda RK, Jiang JF, Tyurina YY, Kapralov AA, Tyurin VA, Yanamala N, Shrivastava IH, Mohammadyani D, Wang KZQ, Zhu J, Klein-Seetharaman J, Balasubramanian K, Amoscato AA, Borisenko G, Huang Z, Gusdon AM, Cheikhi A, Steer EK, Wang R, Baty C, Watkins S, Bahar I, Bayir H, Kagan VE. Cardiolipin externalization to the outer mitochondrial membrane acts as an elimination signal for mitophagy in neuronal cells. Nat Cell Biol. 2013 Oct;15(10):1197-1205. doi: 10.1038/ncb2837. Epub 2013 Sep 15. PMID: 24036476; PMCID: PMC3806088.
Chung HS, Wang SB, Venkatraman V, Murray CI, Van Eyk JE. Cysteine oxidative posttranslational modifications: emerging regulation in the cardiovascular system. Circ Res. 2013 Jan 18;112(2):382-92. doi: 10.1161/CIRCRESAHA.112.268680. PMID: 23329793; PMCID: PMC4340704.
Clementi E, Brown GC, Feelisch M, Moncada S. Persistent inhibition of cell respiration by nitric oxide: crucial role of S-nitrosylation of mitochondrial complex I and protective action of glutathione. Proc Natl Acad Sci U S A. 1998 Jun 23;95(13):7631-6. doi: 10.1073/pnas.95.13.7631. PMID: 9636201; PMCID: PMC22706.
Cochemé HM, Murphy MP. Complex I is the major site of mitochondrial superoxide production by paraquat. J Biol Chem. 2008 Jan 25;283(4):1786-98. doi: 10.1074/jbc.M708597200. Epub 2007 Nov 26. PMID: 18039652.
Cooke MS, Evans MD, Dizdaroglu M, Lunec J. Oxidative DNA damage: mechanisms, mutation, and disease. FASEB J. 2003 Jul;17(10):1195-214. doi: 10.1096/fj.02-0752rev. PMID: 12832285.
Dröse S, Bleier L, Brandt U. A common mechanism links differently acting complex II inhibitors to cardioprotection: modulation of mitochondrial reactive oxygen species production. Mol Pharmacol. 2011 May;79(5):814-22. doi: 10.1124/mol.110.070342. Epub 2011 Jan 28. PMID: 21278232.
Dröse S, Brandt U. The mechanism of mitochondrial superoxide production by the cytochrome bc1 complex. J Biol Chem. 2008 Aug 1;283(31):21649-54. doi: 10.1074/jbc.M803236200. Epub 2008 Jun 3. PMID: 18522938.
Dröse S, Hanley PJ, Brandt U. Ambivalent effects of diazoxide on mitochondrial ROS production at respiratory chain complexes I and III. Biochim Biophys Acta. 2009 Jun;1790(6):558-65. doi: 10.1016/j.bbagen.2009.01.011. Epub 2009 Feb 6. PMID: 19364480.
Druzhyna NM, Wilson GL, LeDoux SP. Mitochondrial DNA repair in aging and disease. Mech Ageing Dev. 2008 Jul-Aug;129(7-8):383-90. doi: 10.1016/j.mad.2008.03.002. Epub 2008 Mar 13. PMID: 18417187; PMCID: PMC2666190.
Erecińska M, Wilson DF. The effect of antimycin A on cytochromes b561, b566, and their relationship to ubiquinone and the iron-sulfer centers S-1 (+N-2) and S-3. Arch Biochem Biophys. 1976 May;174(1):143-57. doi: 10.1016/0003-9861(76)90333-7. PMID: 180891.
Evans MD, Dizdaroglu M, Cooke MS. Oxidative DNA damage and disease: induction, repair and significance. Mutat Res. 2004 Sep;567(1):1-61. doi: 10.1016/j.mrrev.2003.11.001. PMID: 15341901.
Farooqui T, Farooqui AA, 2012. Oxidative stress in Vertebrates and Invertebrate: Molecular Aspects of Cell Signalling. Wiley-Blackwell, Chapter 27, pp. 377–385.
Floyd RA, Watson JJ, Wong PK, Altmiller DH, Rickard RC. Hydroxyl free radical adduct of deoxyguanosine: sensitive detection and mechanisms of formation. Free Radic Res Commun. 1986;1(3):163-72. doi: 10.3109/10715768609083148. PMID: 2577733.
Frank M, Duvezin-Caubet S, Koob S, Occhipinti A, Jagasia R, Petcherski A, Ruonala MO, Priault M, Salin B, Reichert AS. Mitophagy is triggered by mild oxidative stress in a mitochondrial fission dependent manner. Biochim Biophys Acta. 2012 Dec;1823(12):2297-310. doi: 10.1016/j.bbamcr.2012.08.007. Epub 2012 Aug 16. PMID: 22917578.
Gardner PR. Aconitase: sensitive target and measure of superoxide. Methods Enzymol. 2002;349:9-23. doi: 10.1016/s0076-6879(02)49317-2. PMID: 11912933.
Hahm JY, Park J, Jang ES, Chi SW. 8-Oxoguanine: from oxidative damage to epigenetic and epitranscriptional modification. Exp Mol Med. 2022 Oct;54(10):1626-1642. doi: 10.1038/s12276-022-00822-z. Epub 2022 Oct 21. PMID: 36266447; PMCID: PMC9636213.
Handy DE, Loscalzo J. Redox regulation of mitochondrial function. Antioxid Redox Signal. 2012 Jun 1;16(11):1323-67. doi: 10.1089/ars.2011.4123. Epub 2012 Feb 3. PMID: 22146081; PMCID: PMC3324814.
Kowaltowski AJ, de Souza-Pinto NC, Castilho RF, Vercesi AE. Mitochondria and reactive oxygen species. Free Radic Biol Med. 2009 Aug 15;47(4):333-43. doi: 10.1016/j.freeradbiomed.2009.05.004. Epub 2009 May 8. PMID: 19427899.
Lambert AJ, Brand MD. Inhibitors of the quinone-binding site allow rapid superoxide production from mitochondrial NADH:ubiquinone oxidoreductase (complex I). J Biol Chem. 2004 Sep 17;279(38):39414-20. doi: 10.1074/jbc.M406576200. Epub 2004 Jul 15. PMID: 15262965.
Lin MT, Beal MF. Mitochondrial dysfunction and oxidative stress in neurodegenerative diseases. Nature. 2006 Oct 19;443(7113):787-95. doi: 10.1038/nature05292. PMID: 17051205.
Mailloux RJ, Jin X, Willmore WG. Redox regulation of mitochondrial function with emphasis on cysteine oxidation reactions. Redox Biol. 2013 Dec 19;2:123-39. doi: 10.1016/j.redox.2013.12.011. PMID: 24455476; PMCID: PMC3895620.
Martinez-Cruz O, Sanchez-Paz A, Garcia-Carre~ no F, Jimenez-Gutierrez L, Navarrete del Toro Mde L and Muhlia-Almazan A, 2012. Invertebrates Mitochondrial Function and Energetic Challenges (www.intechopen.com). In: Clark K (ed.). Bioenergetics, ISBN 978-953-51-0090-4, InTech, pp. 181–218.
Milazzo L, Tognaccini L, Howes BD, Sinibaldi F, Piro MC, Fittipaldi M, Baratto MC, Pogni R, Santucci R, Smulevich G. Unravelling the Non-Native Low-Spin State of the Cytochrome c-Cardiolipin Complex: Evidence of the Formation of a His-Ligated Species Only. Biochemistry. 2017 Apr 4;56(13):1887-1898. doi: 10.1021/acs.biochem.6b01281. Epub 2017 Mar 20. PMID: 28277678.
Miwa S, St-Pierre J, Partridge L, Brand MD. Superoxide and hydrogen peroxide production by Drosophila mitochondria. Free Radic Biol Med. 2003 Oct 15;35(8):938-48. doi: 10.1016/s0891-5849(03)00464-7. PMID: 14556858.
Mohammadi-Bardbori A, Ghazi-Khansari M. Alternative electron acceptors: Proposed mechanism of paraquat mitochondrial toxicity. Environ Toxicol Pharmacol. 2008 Jul;26(1):1-5. doi: 10.1016/j.etap.2008.02.009. Epub 2008 Feb 29. PMID: 21783880.
Mu B, Zeng Y, Luo L, Wang K. Oxidative stress-mediated protein sulfenylation in human diseases: Past, present, and future. Redox Biol. 2024 Oct;76:103332. doi: 10.1016/j.redox.2024.103332. Epub 2024 Aug 30. PMID: 39217848; PMCID: PMC11402764.
Nakagawa H, Komai N, Takusagawa M, Miura Y, Toda T, Miyata N, Ozawa T, Ikota N. Nitration of specific tyrosine residues of cytochrome C is associated with caspase-cascade inactivation. Biol Pharm Bull. 2007 Jan;30(1):15-20. doi: 10.1248/bpb.30.15. PMID: 17202652.
Pickrell AM, Fukui H, Wang X, Pinto M, Moraes CT, 2011. The striatum is highly susceptible to mitochondrial oxidative phosphorylation dysfunctions. Journal of Neuroscience, 31, 9895–9904.
Quinlan CL, Gerencser AA, Treberg JR, Brand MD. The mechanism of superoxide production by the antimycin-inhibited mitochondrial Q-cycle. J Biol Chem. 2011 Sep 9;286(36):31361-72. doi: 10.1074/jbc.M111.267898. Epub 2011 Jun 27. PMID: 21708945; PMCID: PMC3173136.
Quinlan CL, Goncalves RL, Hey-Mogensen M, Yadava N, Bunik VI, Brand MD. The 2-oxoacid dehydrogenase complexes in mitochondria can produce superoxide/hydrogen peroxide at much higher rates than complex I. J Biol Chem. 2014 Mar 21;289(12):8312-25. doi: 10.1074/jbc.M113.545301. Epub 2014 Feb 10. PMID: 24515115; PMCID: PMC3961658.
Quinlan CL, Treberg JR, Perevoshchikova IV, Orr AL, Brand MD. Native rates of superoxide production from multiple sites in isolated mitochondria measured using endogenous reporters. Free Radic Biol Med. 2012 Nov 1;53(9):1807-17. doi: 10.1016/j.freeradbiomed.2012.08.015. Epub 2012 Aug 17. PMID: 22940066; PMCID: PMC3472107.
Riojas-Hernández A, Bernal-Ramírez J, Rodríguez-Mier D, Morales-Marroquín FE, Domínguez-Barragán EM, Borja-Villa C, Rivera-Álvarez I, García-Rivas G, Altamirano J, García N. Enhanced oxidative stress sensitizes the mitochondrial permeability transition pore to opening in heart from Zucker Fa/fa rats with type 2 diabetes. Life Sci. 2015 Nov 15;141:32-43. doi: 10.1016/j.lfs.2015.09.018. Epub 2015 Sep 25. PMID: 26407476.
Sanders LH, Paul KC, Howlett EH, Lawal H, Boppana S, Bronstein JM, Ritz B, Greenamyre JT. Editor's Highlight: Base Excision Repair Variants and Pesticide Exposure Increase Parkinson's Disease Risk. Toxicol Sci. 2017 Jul 1;158(1):188-198. doi: 10.1093/toxsci/kfx086. PMID: 28460087; PMCID: PMC6075191.
Sarewicz M, Borek A, Cieluch E, Swierczek M, Osyczka A. Discrimination between two possible reaction sequences that create potential risk of generation of deleterious radicals by cytochrome bc₁. Implications for the mechanism of superoxide production. Biochim Biophys Acta. 2010 Nov;1797(11):1820-7. doi: 10.1016/j.bbabio.2010.07.005. Epub 2010 Jul 15. PMID: 20637719; PMCID: PMC3057645.
Satoh T, Enokido Y, Aoshima H, Uchiyama Y, Hatanaka H. Changes in mitochondrial membrane potential during oxidative stress-induced apoptosis in PC12 cells. J Neurosci Res. 1997 Nov 1;50(3):413-20. doi: 10.1002/(SICI)1097-4547(19971101)50:3<413::AID-JNR7>3.0.CO;2-L. PMID: 9364326.
Schlame M, Haldar D. Cardiolipin is synthesized on the matrix side of the inner membrane in rat liver mitochondria. J Biol Chem. 1993 Jan 5;268(1):74-9. PMID: 8380172.
Sharma P, Sampath H. Mitochondrial DNA Integrity: Role in Health and Disease. Cells. 2019 Jan 29;8(2):100. doi: 10.3390/cells8020100. PMID: 30700008; PMCID: PMC6406942.
Sharma LK, Lu J, Bai Y. Mitochondrial respiratory complex I: structure, function and implication in human diseases. Curr Med Chem. 2009;16(10):1266-77. doi: 10.2174/092986709787846578. PMID: 19355884; PMCID: PMC4706149.
Shokolenko IN, Wilson GL, Alexeyev MF. Aging: A mitochondrial DNA perspective, critical analysis and an update. World J Exp Med. 2014 Nov 20;4(4):46-57. doi: 10.5493/wjem.v4.i4.46. PMID: 25414817; PMCID: PMC4237642.
Skulachev VP, Antonenko YN, Cherepanov DA, Chernyak BV, Izyumov DS, Khailova LS, Klishin SS, Korshunova GA, Lyamzaev KG, Pletjushkina OY, Roginsky VA, Rokitskaya TI, Severin FF, Severina II, Simonyan RA, Skulachev MV, Sumbatyan NV, Sukhanova EI, Tashlitsky VN, Trendeleva TA, Vyssokikh MY, Zvyagilskaya RA. Prevention of cardiolipin oxidation and fatty acid cycling as two antioxidant mechanisms of cationic derivatives of plastoquinone (SkQs). Biochim Biophys Acta. 2010 Jun-Jul;1797(6-7):878-89. doi: 10.1016/j.bbabio.2010.03.015. Epub 2010 Mar 20. PMID: 20307489.
Tórtora V, Quijano C, Freeman B, Radi R, Castro L. Mitochondrial aconitase reaction with nitric oxide, S-nitrosoglutathione, and peroxynitrite: mechanisms and relative contributions to aconitase inactivation. Free Radic Biol Med. 2007 Apr 1;42(7):1075-88. doi: 10.1016/j.freeradbiomed.2007.01.007. Epub 2007 Jan 8. PMID: 17349934.
Tretter L, Adam-Vizi V. Inhibition of alpha-ketoglutarate dehydrogenase due to H2O2-induced oxidative stress in nerve terminals. Ann N Y Acad Sci. 1999;893:412-6. doi: 10.1111/j.1749-6632.1999.tb07867.x. PMID: 10672279
Tretter L, Adam-Vizi V. Inhibition of Krebs cycle enzymes by hydrogen peroxide: A key role of [alpha]-ketoglutarate dehydrogenase in limiting NADH production under oxidative stress. J Neurosci. 2000 Dec 15;20(24):8972-9. doi: 10.1523/JNEUROSCI.20-24-08972.2000. PMID: 11124972; PMCID: PMC6773008.
Turrens JF, Alexandre A, Lehninger AL. Ubisemiquinone is the electron donor for superoxide formation by complex III of heart mitochondria. Arch Biochem Biophys. 1985 Mar;237(2):408-14. doi: 10.1016/0003-9861(85)90293-0. PMID: 2983613.
Turrens JF, Boveris A. Generation of superoxide anion by the NADH dehydrogenase of bovine heart mitochondria. Biochem J. 1980 Nov 1;191(2):421-7. doi: 10.1042/bj1910421. PMID: 6263247; PMCID: PMC1162232.
Ullrich V, Schildknecht S. Sensing hypoxia by mitochondria: a unifying hypothesis involving S-nitrosation. Antioxid Redox Signal. 2014 Jan 10;20(2):325-38. doi: 10.1089/ars.2012.4788. Epub 2012 Sep 11. PMID: 22793377.
Votyakova TV, Reynolds IJ. DeltaPsi(m)-Dependent and -independent production of reactive oxygen species by rat brain mitochondria. J Neurochem. 2001 Oct;79(2):266-77. doi: 10.1046/j.1471-4159.2001.00548.x. PMID: 11677254.
Waerzeggers, Yannic Monfared, Parisa Viel, Thomas Winkeler, Alexandra Jacobs, Andreas H, 2010. Mouse models in neurological disorders: applications of non-invasive imaging. Biochimica et Biophysica Acta (BBA) – Molecular Basis of Disease, 1802, 819–839.
Winklhofer K, Haass C, 2010. Mitochondrial dysfunction in Parkinson’s disease. Biochimica et Biophysica Acta (BBA)- Molecular Basis of Disease, 1802, 29–44.
Wong HS, Dighe PA, Mezera V, Monternier PA, Brand MD. Production of superoxide and hydrogen peroxide from specific mitochondrial sites under different bioenergetic conditions. J Biol Chem. 2017 Oct 13;292(41):16804-16809. doi: 10.1074/jbc.R117.789271. Epub 2017 Aug 24. PMID: 28842493; PMCID: PMC5641882.
Xiao M, Zhong H, Xia L, Tao Y, Yin H. Pathophysiology of mitochondrial lipid oxidation: Role of 4-hydroxynonenal (4-HNE) and other bioactive lipids in mitochondria. Free Radic Biol Med. 2017 Oct;111:316-327. doi: 10.1016/j.freeradbiomed.2017.04.363. Epub 2017 Apr 27. PMID: 28456642.
Yang ES, Lee JH, Park JW. Ethanol induces peroxynitrite-mediated toxicity through inactivation of NADP+-dependent isocitrate dehydrogenase and superoxide dismutase. Biochimie. 2008 Sep;90(9):1316-24. doi: 10.1016/j.biochi.2008.03.001. Epub 2008 Mar 19. PMID: 18405671.
Zhang L, Yu L, Yu CA. Generation of superoxide anion by succinate-cytochrome c reductase from bovine heart mitochondria. J Biol Chem. 1998 Dec 18;273(51):33972-6. doi: 10.1074/jbc.273.51.33972. PMID: 9852050.